GOLGA2: innate immunity interactions
Curated in InnateDB. Organism: Homo sapiens.

AES interacts with GOLGA2 (physical association). two hybrid, PMID 25416956
BARD1 interacts with GOLGA2 (physical association). two hybrid, PMID 25416956
BYSL interacts with GOLGA2 (physical association). two hybrid, PMID 25416956
Complex of 10 interactors (physical association). anti tag coimmunoprecipitation, epithelial cell, embryonic kidney cell line, PMID 22792062
SNTA1 physically interacts with GOLGA2 (physical interaction). peptide array, PMID 15123239; unspecified method, PMID 15123239